MYCBP: pathway-derived functional interactions
Reactome functional interaction network. Organism: Homo sapiens.

MYCBP inhibits (-) and is acted on by [activation, inhibition] NOTCH1, YY1.
MYCBP is functionally linked, without direction, to [same reaction] ENO1.